Pathway figure: Protein–protein interaction network of CFTR (GeneMANIA)
Paper: PMC7308183
Possible Homo sapiens genes, matched automatically to the figure's text: CXCL12, DNAJC5, NKX3-2, STIP1, PRKX, VIM, KCNJ1, CFTR, CEBPD, ANO1, ADRB2, SLC4A7, EZR, PRKAR1B, ABCB1, CLCN3, CCL4, CCL11
